Reaction: an acylcholine + H2O = Carboxylate + choline
Not balanced or not checked.

The same reaction in each source database:
- KEGG: Acylcholine + H2O <=> Choline + Carboxylate

Names: acylcholine acylhydrolase; cholinesterase
EC numbers: 3.1.1.8 (cholinesterase)
Source identifiers: KEGG R01029
MetaNetX MNXR147139
